Organism: Homo sapiens
Source: UniProt keyword, keyword

Members (5):
1. ENO1, PLAT, PLAU, PLGRKT, SERPINB2

Category: Plasminogen activation